Organism: Homo sapiens

Regulation collected from pathway and interaction resources:
Signalling regulators without a cited paper, each activates [this complex]: IFNAR1+IFNAR2 [KEGG-MEDICUS]

Intercellular roles and location: intracellular, intracellular intercellular related, receptor

Target: JAK1+TYK2
Identifier: complex of P23458_P29597